Pathway figure: Different View for an Old Disease: NEDDylation and Other Ubiquitin-Like Post-Translational Modifications in Chronic Lymphocytic Leukemia
Paper: A Different View for an Old Disease: NEDDylation and Other Ubiquitin-Like Post-Translational Modifications in Chronic Lymphocytic Leukemia. Víctor Arenas, et al. Front Oncol. 2021;11:729550. PMC8495217, F3
Text mining of the figure suggests these Homo sapiens genes: NEDD8, TNF, TRAF2

Caption: UBL-PTMs of the NF-kB pathway altered in CLL. Schematic representation of the main components of the NF-kB pathway showing the ubiquitin-like post-translational modifications found in B cells from patients of CLL. It was long known that activation of the pathway involves the polyubiquitination of the inhibitor IkBa and its degradation at the proteasome. This process is regulated by NEDDylation of the Cullin component of the E3 ubiquitin ligase targeting IkB for its polyubiquitination. Recent observations in B-CLL cells have revealed alterations in the post-translational pattern of proteins working upstream in the pathway, like TRAF2, TANK, NEMO or IKKß (represented as green diamonds in the figure).
